MNXR187494: reaction in the MetaNetX namespace

Reaction: 2 H(+) (MNXM1) + glutathione (MNXM490899) + glyoxylate (MNXM69) + chloride (MNXM735978) = S-(alpha-chlorocarboxymethyl)glutathione (MNXM819002) + H2O (WATER)
Mass and charge balanced.

The same reaction in each source database:
- MetaCyc RXN-19612: S-(2-chlorocarboxymethyl)-glutathione + H2O => glyoxylate + glutathione + chloride + H+
- ModelSEED rxn47534: H2O + S-(2-chlorocarboxymethyl)-glutathione = Glyoxalate + GSH + H+ + Cl-
